Organism: Burkholderia ambifaria (strain ATCC BAA-244 / DSM 16087 / CCUG 44356 / LMG 19182 / AMMD) (Burkholderia cepacia (strain AMMD))

Sub-pathway: succinate from succinyl-CoA (ligase route)
Step 1 of 1: Succinate--CoA ligase [ADP-forming] subunit beta, gene sucC (Bamb_2696), UniProt Q0BC71, EC 6.2.1.5
  succinyl-CoA + ADP + phosphate => succinate + ATP + CoA [RHEA:17661]
  succinyl-CoA + GDP + phosphate => GTP + succinate + CoA [RHEA:22120]
  Cofactors: Mg(2+)
  Function: Succinyl-CoA synthetase functions in the citric acid cycle (TCA), coupling the hydrolysis of succinyl-CoA to the synthesis of either ATP or GTP and thus represents the only step of substrate-level phosphorylation in the TCA. The beta subunit provides nucleotide specificity of the enzyme and binds the substrate succinate, while the binding sites for coenzyme A and phosphate are found in the alpha subunit.
  Evidence for the pathway: by sequence model

Pathway: tricarboxylic acid cycle (carbohydrate metabolism) in Burkholderia ambifaria (strain ATCC BAA-244 / DSM 16087 / CCUG 44356 / LMG 19182 / AMMD) (Burkholderia cepacia (strain AMMD)).
